MNXR99246: reaction in the MetaNetX namespace

Reaction: 8 NADH (MNXM10) + 9 acetyl-CoA (MNXM1104266) + 7 FADH2 (MNXM1105762) + diphosphate (MNXM11) + 22 H(+) (MNXM1) + AMP (MNXM728294) = 7 FAD (MNXM1364149) + (9Z)-octadecenoate (MNXM1364393) + ATP (MNXM3) + 9 CoA (MNXM727276) + 8 NAD(+) (MNXM8) + 8 H2O (WATER)
Mass and charge balanced.
Compounds:
- NADH (MNXM10; chebi:57945), C21H27N7O14P2, charge -2, SMILES NC(=O)C1=CN([C@@H]2O[C@H](COP(=O)([O-])OP(=O)([O-])OC[C@H]3O[C@@H](N4C=NC5=C4N=CN=C5N)[C@H](O)[C@@H]3O)[C@@H](O)[C@H]2O)C=CC1
- acetyl-CoA (MNXM1104266; chebi:57288), C23H34N7O17P3S, charge -4, SMILES CC(=O)SCCNC(=O)CCNC(=O)[C@H](O)C(C)(C)COP(=O)([O-])OP(=O)([O-])OC[C@H]1O[C@@H](N2C=NC3=C2N=CN=C3N)[C@H](O)[C@@H]1OP(=O)([O-])[O-]
- FADH2 (MNXM1105762; chebi:58307), C27H33N9O15P2, charge -2, SMILES CC1=CC2=C(C=C1C)N(C[C@H](O)[C@H](O)[C@H](O)COP(=O)([O-])OP(=O)([O-])OC[C@H]1O[C@@H](N3C=NC4=C3N=CN=C4N)[C@H](O)[C@@H]1O)C1=C(N2)C(=O)NC(=O)N1
- diphosphate (MNXM11; chebi:33019), HO7P2, charge -3, SMILES [H]OP(=O)([O-])OP(=O)([O-])[O-]
- H(+) (MNXM1; mnx:PROTON), H, charge 1, SMILES [H+]
- AMP (MNXM728294; chebi:456215), C10H12N5O7P, charge -2, SMILES NC1=NC=NC2=C1N=CN2[C@@H]1O[C@H](COP(=O)([O-])[O-])[C@@H](O)[C@H]1O
- FAD (MNXM1364149; chebi:57692), C27H33N9O15P2, charge 0, SMILES CC1=CC2=C(C=C1C)N(C[C@H](O)[C@H](O)[C@H](O)COP(=O)(O)OP(=O)(O)OC[C@H]1O[C@@H](N3C=NC4=C3N=CN=C4N)[C@H](O)[C@@H]1O)C1=NC(=O)NC(=O)C1=N2
- (9Z)-octadecenoate (MNXM1364393; chebi:30823), C18H33O2, charge -1, SMILES CCCCCCCC/C=C\CCCCCCCC(=O)[O-]
- ATP (MNXM3; chebi:30616), C10H12N5O13P3, charge -4, SMILES NC1=NC=NC2=C1N=CN2[C@@H]1O[C@H](COP(=O)([O-])OP(=O)([O-])OP(=O)([O-])[O-])[C@@H](O)[C@H]1O
- CoA (MNXM727276; chebi:57287), C21H32N7O16P3S, charge -4, SMILES CC(C)(COP(=O)([O-])OP(=O)([O-])OC[C@H]1O[C@@H](N2C=NC3=C2N=CN=C3N)[C@H](O)[C@@H]1OP(=O)([O-])[O-])[C@@H](O)C(=O)NCCC(=O)NCCS
- NAD(+) (MNXM8; chebi:57540), C21H26N7O14P2, charge -1, SMILES NC(=O)C1=CC=C[N+]([C@@H]2O[C@H](COP(=O)([O-])OP(=O)([O-])OC[C@H]3O[C@@H](N4C=NC5=C4N=CN=C5N)[C@H](O)[C@@H]3O)[C@@H](O)[C@H]2O)=C1
- H2O (WATER; mnx:WATER), H2O, charge 0, SMILES [H]O[H]

The same reaction in each source database:
- BiGG FAO10: 9 Acetyl-CoA + AMP C10H12N5O7P + 7 Flavin adenine dinucleotide reduced + 8 H+ + 8 Nicotinamide adenine dinucleotide - reduced + Diphosphate = ATP C10H12N5O13P3 + 9 Coenzyme A + 7 Flavin adenine dinucleotide oxidized + 8 H2O H2O + 8 Nicotinamide adenine dinucleotide + Octadecenoate (n-C18:1)
